Curated chemical-gene interactions, Comparative Toxicogenomics Database
Organism: Mus musculus

Interactions in context:
- the compound inhibits the reaction [[lipopolysaccharide, E coli O55-B5 co-treated with IFNG protein] results in increased secretion of IL12B protein] (PMID 11420121)
- the compound inhibits the reaction [Lipopolysaccharides results in increased expression of PTGS2 protein] (PMID 17237260)
- the compound inhibits the reaction [SLC22A3 protein results in increased uptake of Tetraethylammonium] (PMID 10966924)

Effects on cell and tissue processes:
- the compound inhibits the reaction [[Acetaminophen results in increased extracellular exosome biogenesis] which results in decreased cell growth], in Hepatocytes, Cells, Cultured (PMID 30375433)
- the compound inhibits the reaction [Acetaminophen results in increased extracellular exosome biogenesis], in Hepatocytes, Cells, Cultured (PMID 30375433)
- the compound inhibits the reaction [[Acetaminophen results in increased extracellular exosome biogenesis] which results in increased expression of TNF protein], in Hepatocytes, Cells, Cultured (PMID 30375433)

Compound: 5-dimethylamiloride (MeSH C039465)
